Pathway: S-adenosyl-L-methionine biosynthesis
Organism: Proteus mirabilis (strain HI4320)

Class: Amino-acid biosynthesis

Sub-pathway: S-adenosyl-L-methionine from L-methionine
Step 1 of 1: S-adenosylmethionine synthase, gene metK (PMI2095), UniProt B4F1A5, EC 2.5.1.6
  L-methionine + ATP + H2O = S-adenosyl-L-methionine + phosphate + diphosphate [RHEA:21080]
  Cofactors: Mg(2+), K(+)
  Location: Cytoplasm
  Evidence for the pathway: by sequence model
